Endogenous Abscisic Acid Promotes Hypocotyl Growth and Affects Endoreduplication during Dark-Induced Growth in Tomato (Solanum lycopersicum L.)
Endogenous Abscisic Acid Promotes Hypocotyl Growth and Affects Endoreduplication during Dark-Induced Growth in Tomato (Solanum lycopersicum L.). Jan F. Humplík, et al. PLoS One. 2015;10(2):e0117793. PMC4334974, Fig 1

Selected enzymatic steps in ABA biosynthesis are shown. The names of the genes encoding the enzymes that catalyze each step in tomato and Arabidopsis are indicated; the names of genes examined in this work are underlined. The conversion of phytoene to ß-carotene is mediated by phytoene desaturase (PED); this step is blocked by fluridone. Zeaxanthin epoxidase (ZEP) catalyzes the synthesis of violaxanthin, which is then converted to neoxanthin. The subsequent synthesis of xanthoxin is catalyzed by 9-cis-epoxycarotenoid dioxygenase (NCED), which is encoded in the gene LeNCED1 in tomato and disrupted in notabilis mutant. Whereas the previous steps occur in plastids, xanthoxin is transported to the cytosol where it is converted to the abscisic aldehyde by short-chain dehydrogenase/reductase (SDR). The final step of ABA biosynthesis is the oxidation of abscisic aldehyde to ABA by an abscisic aldehyde oxidase (AAO), which is encoded in genes that are disrupted in the sitiens and flacca tomato mutants. ABA degradation (shown in the red frame) is mediated by ABA 8´-hydroxylase (A8H, cytochrome P450 monooxygenase), whose product spontaneously isomerizes to phaseic acid. The genes encoding ABA 8´-hydroxylase in tomato are SlCYP707A1–SlCYP707A4. Dashed arrows represent missing steps in the pathway. These schemes are modified according to Kitahata and co-authors [] and Nambara and Marion-Poll [].

Candidate Homo sapiens genes, from OCR of the figure and alias matching: CAVIN2, PEA15, BCR
